3-[[(2S)-2,4-dihydroxy-3,3-dimethylbutanoyl]amino]propanoic acid (cpd30685) in ModelSEED biochemistry

formula C9H17NO5, charge 0, mass 219.0

Synonyms: L-pantothenate

Formed in:
- 3-[[(2S)-2,4-dihydroxy-3,3-dimethylbutanoyl]amino]propanoic acid [inside] <=> 3-[[(2S)-2,4-dihydroxy-3,3-dimethylbutanoyl]amino]propanoic acid [outside] (rxn39130)